MNXR197387: 6-hydroxynicotinate:O2 oxidoreductase

Reaction: 2,6-dihydroxynicotinate (MNXM1369055) + H2O2 (MNXM732620) = O2 (MNXM735438) + 6-hydroxynicotinate (MNXM773) + H2O (WATER)
Mass and charge balanced.
Compounds:
- 2,6-dihydroxynicotinate (MNXM1369055; chebi:58780), C6H4NO4, charge -1, SMILES O=C([O-])C1=CC=C(O)N=C1O
- H2O2 (MNXM732620; chebi:16240), H2O2, charge 0, SMILES [H]OO[H]
- O2 (MNXM735438; chebi:15379), O2, charge 0, SMILES O=O
- 6-hydroxynicotinate (MNXM773; chebi:57664), C6H4NO3, charge -1, SMILES O=C([O-])C1=CC=C(O)N=C1
- H2O (WATER; mnx:WATER), H2O, charge 0, SMILES [H]O[H]
EC numbers: 1.17.3.3 (6-hydroxynicotinate dehydrogenase)

The same reaction in each source database:
- KEGG R07221 (6-hydroxynicotinate:O2 oxidoreductase): 6-Hydroxynicotinate + H2O + Oxygen <=> 2,6-Dihydroxynicotinate + Hydrogen peroxide
- MetaCyc RXN-7585: 6-hydroxynicotinate + H2O + dioxygen => 2,6-dihydroxynicotinate + hydrogen peroxide
- Rhea 22808: 6-hydroxynicotinate + O2 + H2O = 2,6-dihydroxynicotinate + H2O2
